Lipoprotein biosynthesis (diacylglyceryl transfer) in Parasynechococcus marenigrum (strain WH8102)

Class: Protein modification

Member: Phosphatidylglycerol--prolipoprotein diacylglyceryl transferase, gene lgt (SYNW1843), UniProt Q7U564, EC 2.5.1.145
  L-cysteinyl-[prolipoprotein] + a 1,2-diacyl-sn-glycero-3-phospho-(1'-sn-glycerol) = an S-1,2-diacyl-sn-glyceryl-L-cysteinyl-[prolipoprotein] + sn-glycerol 1-phosphate + H(+) [RHEA:56712]
  Location: Cell inner membrane; Multi-pass membrane protein
  Function: Catalyzes the transfer of the diacylglyceryl group from phosphatidylglycerol to the sulfhydryl group of the N-terminal cysteine of a prolipoprotein, the first step in the formation of mature lipoproteins.
  Evidence for the pathway: by sequence model
